Microtubule-associated protein 2 (gene MAP2, UniProt P11137, HMDBP01679, locus 2q34-q35); also called MAP-2

Organism: Homo sapiens
Type: enzyme
Location: Cytoplasm; cytoskeleton (Probable)
General function: Involved in negative regulation of microtubule depolymerization
Specific function: The exact function of MAP2 is unknown but MAPs may stabilize the microtubules against depolymerization. They also seem to have a stiffening effect on microtubules
Domains: MAP2_projctn (PF08377), Tubulin-binding (PF00418)

Associated metabolites
Estramustine (PMID 1599956, 1647395, 1908244, 2125244, 2679799, 6364362)

Gene Ontology
Process: biological regulation; regulation of biological process; negative regulation of microtubule depolymerization; negative regulation of microtubule polymerization or depolymerization; regulation of microtubule polymerization or depolymerization; regulation of microtubule cytoskeleton organization; regulation of microtubule-based process; regulation of cellular process

References
PMID 15815621, PMID 15489334, PMID 17081983, PMID 17525332, PMID 18220336, PMID 16959974, PMID 14759258, PMID 15822905, PMID 8294038, PMID 2481044, PMID 2455776